MNXR200533: reaction in the MetaNetX namespace

Reaction: selenophosphate (MNXM1339) + a 5-carboxymethylaminomethyl-2-(S-geranyl)thiouridine34 in tRNA (MNXM1563179) + H(+) (MNXM1) = a 5-carboxymethylaminomethyl-2-(Se-phospho)selenouridine34 in tRNA (MNXM1563180) + (2E)-thiogeraniol (MNXM747298)
Mass and charge balanced.
Compounds:
- selenophosphate (MNXM1339; chebi:16144), O3PSe, charge -3, SMILES [O-]P([O-])([O-])=[Se]
- a 5-carboxymethylaminomethyl-2-(S-geranyl)thiouridine34 in tRNA (MNXM1563179; metacycM:cmnm5GeS2U-in-tRNA34), C22H31N3O13P2S*2, charge -2, SMILES [*]OP(=O)([O-])OC[C@H]1O[C@@H](N2C=C(C[NH2+]CC(=O)[O-])C(=O)N=C2SC/C=C(\C)CCC=C(C)C)[C@H](O)[C@@H]1OP(=O)([O-])O[*]
- H(+) (MNXM1; mnx:PROTON), H, charge 1, SMILES [H+]
- a 5-carboxymethylaminomethyl-2-(Se-phospho)selenouridine34 in tRNA (MNXM1563180; metacycM:cmnm5SeP2U-in-tRNA34), C12H14N3O16P3Se*2, charge -4, SMILES [*]OP(=O)([O-])OC[C@H]1O[C@@H](N2C=C(C[NH2+]CC(=O)[O-])C(=O)N=C2[Se]P(=O)([O-])[O-])[C@H](O)[C@@H]1OP(=O)([O-])O[*]
- (2E)-thiogeraniol (MNXM747298; chebi:143703), C10H18S, charge 0, SMILES CC(C)=CCC/C(C)=C/CS

The same reaction in each source database:
- MetaCyc RXN-24091: selenophosphate + a 5-carboxymethylaminomethyl-2-(S-geranyl)thiouridine34 in tRNA => a 5-carboxymethylaminomethyl-2-(Se-phospho)selenouridine34 in tRNA + (2E)-3,7-dimethylocta-2,6-diene-1-thiol
